EC 5.4.3.5: D-ornithine 4,5-aminomutase (BRENDA) (part 2 of 2)
Reaction: D-ornithine = (2R,4S)-2,4-diaminopentanoate
Variants in Acetoanaerobium sticklandii: protein KamDE comprised of the 30000 and 51000 Da subunits of the E1 component of D-alpha-lysine aminomutase is catalytically active in absence of the third 12800 kDa subunit, but ATP no longer has a regulatory effect on it. The S subunit of D-ornithine aminomutase, OraS, is capable of forming a complex with KamDE and restores the enzymes ATP-dependent allosteric regulation. OraS protein alone lowers the Km of KamDE for adenosylcobalamin and pyridoxal phosphate [Tseng 2007]; E338A (site-directed mutagenesis, substrate binding of the mutant is unaffected, but kcat is reduced 670fold and catalytic efficiency 220fold compared to the wild-type enzyme. The rate of external aldimine formation in the mutant is similar to that of the wild-type enzyme, but it shows no detectable adenosylcobalamin homolysis upon binding of the physiological substrate) [Makins 2013]; E338D (site-directed mutagenesis, substrate binding of the mutant is unaffected, but kcat is reduced 380fold and catalytic efficiency 60fold compared to the wild-type enzyme. The rate of external aldimine formation in the mutant is similar to that of the wild-type enzyme, but it shows n detectable adenosylcobalamin homolysis upon binding of the physiological substrate) [Makins 2013]; E338D (site-directed mutagenesis, substrate binding of the mutant is unaffected, but kcat is reduced 380fold and catalytic efficiency 60fold compared to the wild-type enzyme. The rate of external aldimine formation in the mutant is similar to that of the wild-type enzyme, but it shows no detectable adenosylcobalamin homolysis upon binding of the physiological substrate) [Makins 2013]; E338Q (site-directed mutagenesis, substrate binding of the mutant is unaffected, but kcat is reduced 90fold and catalytic efficiency 20fold compared to the wild-type enzyme. The rate of external aldimine formation in the mutant is similar to that of the wild-type enzyme, but it shows no detectable adenosylcobalamin homolysis upon binding of the physiological substrate) [Makins 2013]; H225A (site-directed mutagenesis) [Makins 2012]; H225Q (site-directed mutagenesis) [Makins 2012]; Y187A (site-directed mutagenesis, the beta-subunit mutant shows 1260fold reduced activity, compared to wild-type, attributed to a slower rate of external aldimine formation and a diminution of adenosylcobalamin Co-C bond homolysis) [Makins 2014]; Y187F (site-directed mutagenesis, the beta-subunit mutant shows 25fold reduced activity, compared to wild-type, attributed to a slower rate of external aldimine formation and a diminution of adenosylcobalamin Co-C bond homolysis. In the case of beta-subunit mutant Y187F, the integrity of the active site is maintained as cob(II)alamin and the pyridoxal 5'-phosphate organic radical (even at lower concentrations) remain tightly exchange-coupled) [Makins 2014]
Variants in Acetoanaerobium sticklandii: E81A (site-directed mutagenesis, inactive beta-subunit mutant) [Makins 2017]; E81D (site-directed mutagenesis, almost inactive beta-subunit mutant) [Makins 2017]; E81Q (site-directed mutagenesis, the beta-subunit mutant shows highly reduced activity compared to wild-type) [Makins 2017]; N226D (site-directed mutagenesis, the beta-subunit mutant shows highly reduced activity compared to wild-type) [Makins 2017]; R297K (site-directed mutagenesis, almost inactive beta-subunit mutant) [Makins 2017]; S162A (site-directed mutagenesis, the beta-subunit mutant shows highly reduced activity compared to wild-type) [Makins 2017]; Y160F (site-directed mutagenesis, almost inactive beta-subunit mutant) [Makins 2017]; Y187F (site-directed mutagenesis, the beta-subunit mutant shows highly reduced activity compared to wild-type) [Makins 2017]; E338A (site-directed mutagenesis, the beta-subunit mutant shows a reduced turnover number compared to wild-type enzyme, while the Km value is similar) [Menon 2015]; E338D (site-directed mutagenesis, the beta-subunit mutant shows a reduced turnover number compared to wild-type enzyme, while the Km value is similar) [Menon 2015]; E338Q (site-directed mutagenesis, the beta-subunit mutant shows a reduced turnover number compared to wild-type enzyme, while the Km value is similar) [Menon 2015]; analysis of substrate-bound wild-type and beta-subunit mutant enzymes, overview [Menon 2015]; C700S (site-directed mutagenesis, the beta-subunit mutant shows similar kinetics and activity as the wild-type enzyme) [Menon 2014]; D627A (site-directed mutagenesis, the beta-subunit mutant shows similar kinetics and slightly reduced activity compared to the wild-type enzyme) [Menon 2014]; E338A (site-directed mutagenesis, the beta-subunit mutant shows altered kinetics and highly reduced activity compared to the wild-type enzyme) [Menon 2014]; G128D (site-directed mutagenesis, inactive beta-subunit mutant) [Menon 2014]; G339W (site-directed mutagenesis, the beta-subunit mutant shows altered kinetics and highly reduced activity compared to the wild-type enzyme) [Menon 2014]; I424E (site-directed mutagenesis, the beta-subunit mutant shows altered kinetics and reduced activity compared to the wild-type enzyme) [Menon 2014]; OAM variants are designed to perturb the interface between the cobalamin-binding domain and the pyridoxal 5'-phosphate-binding TIM-barrel domain. Steady-state and single turnover kinetic studies of these variants, combined with pulsed electron-electron double resonance measurements of spin-labeled OAM are used to provide direct evidence for a dynamic interface between the cobalamin and pyridoxal 5'-phosphate-binding domains, overview [Menon 2014]
Variants in Acetoanaerobium sticklandii: P343W (site-directed mutagenesis, the beta-subunit mutant shows altered kinetics and highly reduced activity compared to the wild-type enzyme) [Menon 2014]
Subunits in Acetoanaerobium sticklandii: dimer (2 * 95000-98000, SDS-PAGE) [Somack 1973]; tetramer (alpha2beta2, 2 * 12800 + 2 * 82900, deduced from nucleotide sequence) [Chen 2001]; protein KamDE comprised of the 30000 and 51000 Da subunits of the E1 component of D-alpha-lysine aminomutase is catalytically active in absence of the third 12800 kDa subunit, but ATP no longer has a regulatory effect on it. The S subunit of D-ornithine aminomutase, OraS, is capable of forming a complex with KamDE and restores the enzymes ATP-dependent allosteric regulation [Tseng 2007]; heterotetramer (alpha2beta2, OraS, OraE, 2 * 12800 + 2 * 82900) [Wolthers 2010]; tetramer (2 * 12800, subunit OraS + 2 * 82900, subunit OraE, alpha2beta2) [Makins 2012]; tetramer (2 * 12800, subunit OraS + 2 * 90000, subunit OraE, alpha2beta2) [Maity 2014]; heterotetramer (alpha2beta2, 2 * 12800, alpha-subunit, + 2 * 82900, beta-subunit, SDS-PAGE) [Makins 2014]; enzyme OAM is an alpha2beta2 heterodimer comprised of two strongly associating subunits, OraE (82.9 kDa) and OraS (12.8 kDa).7 Each OraE subunit comprises a triosephosphate isomerase (TIM) barrel domain and a Rossmann-like domain. A domain swap occurs in the heterodimer, whereby the Rossmann-like domain of one OraE subunit associates with the TIM barrel domain of a second OraE subunit and vice versa, such that two identical active sites are formed [Makins 2014]; heterotetramer (alpha2beta2) [Makins 2017]
Molecular weight in Acetoanaerobium sticklandii: 180000 Da (gel electrophoresis, gel filtration, sucrose density gradient centrifugation) [Somack 1973]; 12800 Da (alpha2beta2, 2 * 12800 + 2 * 82900, deduced from nucleotide sequence) [Chen 2001]; 82900 Da (alpha2beta2, 2 * 12800 + 2 * 82900, deduced from nucleotide sequence) [Chen 2001]; 201000 Da (gel filtration) [Chen 2001]; 12800 Da (OraS) [Wolthers 2010]; 12800 Da (alpha2beta2, OraS, OraE, 2 * 12800 + 2 * 82900) [Wolthers 2010]; 82900 Da (OraE) [Wolthers 2010]; 82900 Da (alpha2beta2, OraS, OraE, 2 * 12800 + 2 * 82900) [Wolthers 2010]; 12800 Da (2 * 12800, subunit OraS + 2 * 82900, subunit OraE, alpha2beta2) [Makins 2012]; 82900 Da (2 * 12800, subunit OraS + 2 * 82900, subunit OraE, alpha2beta2) [Makins 2012]; 12800 Da (2 * 12800, subunit OraS + 2 * 90000, subunit OraE, alpha2beta2) [Maity 2014]; 90000 Da (2 * 12800, subunit OraS + 2 * 90000, subunit OraE, alpha2beta2) [Maity 2014]; 210000 Da [Maity 2014]; 191400 Da [Makins 2017]
pH optimum in Acetoanaerobium sticklandii: 9 [Somack 1973]; 7.5 (assay at) [Makins 2013]; 8.5 (assay at) [Makins 2012, Makins 2014, Makins 2017, Menon 2015, Menon 2014]
pH range in Acetoanaerobium sticklandii: 7.4-9.7 (half maximal activities at pH 7.4 and 9.7) [Somack 1973]
Temperature optimum in Acetoanaerobium sticklandii: 37 °C [Somack 1973]; 30 °C (assay at) [Makins 2013]; 25 °C (assay at) [Makins 2012, Makins 2017, Menon 2015, Menon 2014]; 20 °C (assay at) [Makins 2014]
Temperature range in Acetoanaerobium sticklandii: 23-49 °C (half maximal activities at 23°C and 49°C) [Somack 1973]
Thermal stability in Acetoanaerobium sticklandii: 45 °C (rapid inactivation above 45°C) [Somack 1973]
Stability in Acetoanaerobium sticklandii: glycerol stabilizes during storage and purification [Somack 1973]
Storage in Acetoanaerobium sticklandii: -20°C, at a concentration of 0.7 mg/ml, 35% loss of activity after 1 month [Somack 1973]; 4°C, 20% glycerol v/v or 0.02 mM coenzyme B12, enzyme concentration 1.0 mg/ml, 9% loss of activity after 2 d [Somack 1973]; -80°C, the purified enzyme can be stored in concentrated solution in the presence of 50% glycerol for several months [Chen 2004]
Crystal structure in Acetoanaerobium sticklandii: the structure of substrate-free ornithine 4,5-aminomutase is solved to a resolution of 2.0 A, furthermore the structures of the enzyme in complex with D-ornithine and in complex with the inhibitor 2,4-diaminobutyrate are determined [Wolthers 2010]; crystal structure analysis [Maity 2014]; analysis of the crystal structure of the active site of ornithine 4,5-aminomutase complexed with the natural substrate D-ornithine, PDB ID 3KOZ [Makins 2014]
Cloning in Acetoanaerobium sticklandii: expression of oraA and oraE genes encoding D-ornithine aminomutase in Escherichia coli [Chen 2001]; genes oraE and oraS for subunits OraS and OraE, expression in Escherichia coli [Chen 2004]; enzyme S subunit OraS, expression in Escherichia coli [Tseng 2007]; expressed in Escherichia coli strain Rosetta(DE3)pLysS [Wolthers 2008]; for expression in Escherichia coli cells [Wolthers 2010]; recombinant expression of wild-type and mutant enzymes [Makins 2012]; genes oraS and oraE encode the alpha- and beta-subunit, respectively, recombinant expression of His-tagged wild-type and beta-subunit mutant enzymes in Escherichia coli strain XL-1 Blue [Makins 2014]; genes oraS and oraE encode the alpha- and beta-subunit, respectively [Makins 2017]; genes oraS and oraE encoding the alpha- and beta-subunit, recombinant expression of wild-type and beta-subunit mutant enzymes [Menon 2015]; recombinant expression of wild-type and beta-subunit mutant enzymes [Menon 2014]
Purification in Acetoanaerobium sticklandii: recombinant refolded D-ornithine aminomutase [Chen 2001]; enzyme S subunit OraS, expression in Escherichia coli [Tseng 2007]; Ni2+ -NTA column chromatography and Q-Sepharose resin chromatography [Wolthers 2008]; recombinant His-tagged wild-type and beta-subunit mutant enzymes from Escherichia coli [Makins 2014]; recombinant wild-type and beta-subunit mutant enzymes [Menon 2014]
Names used in Acetoanaerobium sticklandii: OAM [Wolthers 2008, Wolthers 2010, Makins 2013, Makins 2012, Pang 2012, Makins 2014, Makins 2017, Pang 2014, Menon 2015, Menon 2014]; ornithine 4,5-aminomutase [Wolthers 2008, Wolthers 2010, Makins 2013, Makins 2012, Maity 2014, Pang 2012, Makins 2014, Makins 2017, Menon 2015, Menon 2014]; D-ornithine aminomutase [Fonknechten 2009]; oraE (gene name, one of the two subunits, gene is in synteny with further genes of the ornithine fermentation pathway: or-1, or-2, or-4, oraS, oraE, or-4, or-5) [Fonknechten 2009]; oraS (gene name, one of the two subunits, gene is in synteny with further genes of the ornithine fermentation pathway: or-1, or-2, or-4, oraS, oraE, or-4, or-5) [Fonknechten 2009]; oraE [Wolthers 2010, Pang 2014]; oraS [Wolthers 2010, Pang 2014]; adenosylcobalamin-dependent ornithine 4,5-aminomutase [Makins 2012, Makins 2014]; 4,5-OAM [Maity 2014]; ornithine aminomutase [Menon 2015]

Protein in Acetoanaerobium sticklandii DSM 519: oraE (E3PY95), oraS (E3PY96) (oraE (E3PY95): beta-subunit; oraS (E3PY96): alpha-subunit) [Makins 2013, Makins 2012]; oraE (E3PY95), oraS (E3PY96) (subunits beta and alpha) [Makins 2017]
Natural substrates and products in Acetoanaerobium sticklandii DSM 519: D-ornithine -> (2R,4S)-2,4-diaminopentanoate [Makins 2013, Makins 2012]; D-ornithine <=> (2R,4S)-2,4-diaminopentanoate [Makins 2017]
Substrates and products in Acetoanaerobium sticklandii DSM 519: D-ornithine -> (2R,4S)-2,4-diaminopentanoate (binding of substrate to the enzyme leads to the formation of an electrostatic interaction between a conserved glutamate side chain and the adenosyl ribose of the adenosylcobalamin cofactor. Residue Glu338 is involved in adenosylcobalamin Co-C bond labilization and catalysis) [Makins 2013]; D-ornithine -> (2R,4S)-2,4-diaminopentanoate (the 1,2-amino shift performed by the enzyme is considered energetically challenging as it involves breakage of chemically inert CH and CN bonds. OAM overcomes this thermodynamic barrier with radical-based catalysis that is initiated and propagated by the enzyme's adenosylcobalamin and pyridoxal 5'-phosphate cofactors, conformational change upon substrate binding, overview) [Makins 2012]; D-ornithine -> (2R,4S)-2,4-diaminopentanoate (the 1,2-amino shift performed by the enzyme is considered energetically challenging as it involves breakage of chemically inert C-H and C-N bonds. OAM overcomes this thermodynamic barrier with radical-based catalysis that is initiated and propagated by the enzyme's adenosylcobalamin and pyridoxal 5'-phosphate cofactors, conformational change upon substrate binding, overview) [Makins 2012]; enzyme OAM is highly specific for D-ornithine, which forms non-covalent interactions with R297 and E81 through its alpha-amine and alpha-carboxylate groups. Neither wild type enzyme OAM nor any of the R297 or E81 variants are active towards the larger substrate [Makins 2017]

Protein in Alkaliphilus metalliredigens / Alkaliphilus oremlandii / Clostridioides difficile / Cutibacterium acnes / Thermoanaerobacter pseudethanolicus: studied in [Fonknechten 2009]
Natural substrates and products in Alkaliphilus metalliredigens / Alkaliphilus oremlandii / Clostridioides difficile / Cutibacterium acnes / Thermoanaerobacter pseudethanolicus: D-ornithine <=> (2R,4S)-2,4-diaminopentanoate [Fonknechten 2009]
Function in Alkaliphilus metalliredigens / Alkaliphilus oremlandii / Clostridioides difficile / Cutibacterium acnes / Thermoanaerobacter pseudethanolicus: metabolism (catalyzes step 2 in the ornithine fermentation pathway) [Fonknechten 2009]
Names used in Alkaliphilus metalliredigens / Alkaliphilus oremlandii / Clostridioides difficile / Cutibacterium acnes / Thermoanaerobacter pseudethanolicus: D-ornithine aminomutase [Fonknechten 2009]; oraE (gene name, one of the two subunits, gene is in synteny with further genes of the ornithine fermentation pathway: or-1, or-2, or-4, oraS, oraE, or-4, or-5) [Fonknechten 2009]; oraS (gene name, one of the two subunits, gene is in synteny with further genes of the ornithine fermentation pathway: or-1, or-2, or-4, oraS, oraE, or-4, or-5) [Fonknechten 2009]

Protein in Fervidobacterium nodosum Rt17-B1 / Petrotoga mobilis / Thermosipho melanesiensis: studied in [Fonknechten 2009]
Natural substrates and products in Fervidobacterium nodosum Rt17-B1 / Petrotoga mobilis / Thermosipho melanesiensis: D-ornithine <=> (2R,4S)-2,4-diaminopentanoate [Fonknechten 2009]
Function in Fervidobacterium nodosum Rt17-B1 / Petrotoga mobilis / Thermosipho melanesiensis: metabolism (catalyzes step 2 in the ornithine fermentation pathway) [Fonknechten 2009]
Names used in Fervidobacterium nodosum Rt17-B1 / Petrotoga mobilis / Thermosipho melanesiensis: D-ornithine aminomutase [Fonknechten 2009]; oraE (gene name, one of the two subunits, gene is in synteny with further genes of the ornithine fermentation pathway: or-1, or-2, or-4, oraS, oraE, or-4 and or-5 are placed elsewhere in the genome) [Fonknechten 2009]; oraS (gene name, one of the two subunits, gene is in synteny with further genes of the ornithine fermentation pathway: or-1, or-2, or-4, oraS, oraE, or-4, or-5) [Fonknechten 2009]

Protein in Natranaerobius thermophilus: studied in [Fonknechten 2009]
Natural substrates and products in Natranaerobius thermophilus: D-ornithine <=> (2R,4S)-2,4-diaminopentanoate [Fonknechten 2009]
Function in Natranaerobius thermophilus: metabolism (catalyzes step 2 in the ornithine fermentation pathway) [Fonknechten 2009]
Names used in Natranaerobius thermophilus: D-ornithine aminomutase [Fonknechten 2009]; oraE (gene name, one of the two subunits, gene is in synteny with further genes of the ornithine fermentation pathway: or-1, or-2, or-4, oraS, oraE and or-4, or-5 is placed elsewhere in the genome) [Fonknechten 2009]; oraS (gene name, one of the two subunits, gene is in synteny with further genes of the ornithine fermentation pathway: or-1, or-2, or-4, oraS, oraE, or-4, or-5) [Fonknechten 2009]

Protein in Alkaliphilus oremlandii OhlLAs / Clostridioides difficile 630 / Cutibacterium acnes KPA171202 / Natranaerobius thermophilus JW/NM-WN-LF / Petrotoga mobilis SJ95 / Thermoanaerobacter pseudethanolicus MB4 / Thermosipho melanesiensis BI429: studied in [Fonknechten 2009]
Natural substrates and products in Alkaliphilus oremlandii OhlLAs / Clostridioides difficile 630 / Cutibacterium acnes KPA171202 / Natranaerobius thermophilus JW/NM-WN-LF / Petrotoga mobilis SJ95 / Thermoanaerobacter pseudethanolicus MB4 / Thermosipho melanesiensis BI429: D-ornithine <=> (2R,4S)-2,4-diaminopentanoate [Fonknechten 2009]

References:
[Somack 1973] Somack, R.; Costilow, R.N. Purification and properties of a pyridoxal phosphate and coenzyme B12 dependent D-alpha-ornithine 5,4-aminomutase (1973), Biochemistry, 12, 2597-2604.
[Chen 2001] Chen, H.P.; Wu, S.H.; Lin, Y.L.; Chen, C.M.; Tsay, S.S. Cloning, sequencing, heterologous expression, purification, and characterization of adenosylcobalamin-dependent D-ornithine aminomutase from Clostridium sticklandii (2001), J. Biol. Chem., 276, 44744-44750.
[Chen 2004] Chen, H.P.; Hsui, F.C.; Lin, L.Y.; Ren, C.T.; Wu, S.H. Coexpression, purification and characterization of the E and S subunits of coenzyme B(12) and B(6) dependent Clostridium sticklandii D-ornithine aminomutase in Escherichia coli (2004), Eur. J. Biochem., 271, 4293-4297.
[Tseng 2007] Tseng, C.H.; Yang, C.H.; Lin, H.J.; Wu, C.; Chen, H.P. The S subunit of D-ornithine aminomutase from Clostridium sticklandii is responsible for the allosteric regulation in D-alpha-lysine aminomutase (2007), FEMS Microbiol. Lett., 274, 148-153.
[Wolthers 2008] Wolthers, K.R.; Rigby, S.E.; Scrutton, N.S. Mechanism of radical-based catalysis in the reaction catalyzed by adenosylcobalamin-dependent ornithine 4,5-aminomutase (2008), J. Biol. Chem., 283, 34615-34625.
[Fonknechten 2009] Fonknechten, N.; Perret, A.; Perchat, N.; Tricot, S.; Lechaplais, C.; Vallenet, D.; Vergne, C.; Zaparucha, A.; Le Paslier, D.; Weissenbach, J.; Salanoubat, M. A conserved gene cluster rules anaerobic oxidative degradation of L-ornithine (2009), J. Bacteriol., 191, 3162-3167.
[Wolthers 2010] Wolthers, K.R.; Levy, C.; Scrutton, N.S.; Leys, D. Large-scale domain dynamics and adenosylcobalamin reorientation orchestrate radical catalysis in ornithine 4,5-aminomutase (2010), J. Biol. Chem., 285, 13942-13950.
[Makins 2013] Makins, C.; Pickering, A.V.; Mariani, C.; Wolthers, K.R. Mutagenesis of a conserved glutamate reveals the contribution of electrostatic energy to adenosylcobalamin co-C bond homolysis in ornithine 4,5-aminomutase and methylmalonyl-CoA mutase (2013), Biochemistry, 52, 878-888.
[Makins 2012] Makins, C.; Miros, F.N.; Scrutton, N.S.; Wolthers, K.R. Role of histidine 225 in adenosylcobalamin-dependent ornithine 4,5-aminomutase (2012), Bioorg. Chem., 40, 39-47.
[Maity 2014] Maity, A.N.; Chen, Y.H.; Ke, S.C. Large-scale domain motions and pyridoxal-5-phosphate assisted radical catalysis in coenzyme B12-dependent aminomutases (2014), Int. J. Mol. Sci., 15, 3064-3087.
[Pang 2012] Pang, J.; Li, X.; Morokuma, K.; Scrutton, N.S.; Sutcliffe, M.J. Large-scale domain conformational change is coupled to the activation of the Co-C bond in the B12-dependent enzyme ornithine 4,5-aminomutase: a computational study (2012), J. Am. Chem. Soc., 134, 2367-2377.
[Makins 2014] Makins, C.; Whitelaw, D.A.; Mu, C.; Walsby, C.J.; Wolthers, K.R. Isotope effects for deuterium transfer and mutagenesis of Tyr187 provide insight into controlled radical chemistry in adenosylcobalamin-dependent ornithine 4,5-aminomutase (2014), Biochemistry, 53, 5432-5443 .
[Makins 2017] Makins, C.; Whitelaw, D.A.; McGregor, M.; Petit, A.; Mothersole, R.G.; Prosser, K.E.; Wolthers, K.R. Optimal electrostatic interactions between substrate and protein are essential for radical chemistry in ornithine 4,5-aminomutase (2017), Biochim. Biophys. Acta, 1865, 1077-1084 .
[Pang 2014] Pang, J.; Scrutton, N.S.; Sutcliffe, M.J. Quantum mechanics/molecular mechanics studies on the mechanism of action of cofactor pyridoxal 5-phosphate in ornithine 4,5-aminomutase (2014), Chemistry, 20, 11390-11401 .
[Menon 2015] Menon, B.R.; Menon, N.; Fisher, K.; Rigby, S.E.; Leys, D.; Scrutton, N.S. Glutamate 338 is an electrostatic facilitator of C-Co bond breakage in a dynamic/electrostatic model of catalysis by ornithine aminomutase (2015), FEBS J., 282, 1242-1255 .
[Menon 2014] Menon, B.R.; Fisher, K.; Rigby, S.E.; Scrutton, N.S.; Leys, D. A conformational sampling model for radical catalysis in pyridoxal phosphate- and cobalamin-dependent enzymes (2014), J. Biol. Chem., 289, 34161-34174 .